Pathway figure: The mechanistic pathways investigated in this study
Paper: Single‐Cell RNA Sequencing of Retina Reveals Nna1 Upregulation in Myopic Diabetic Retinopathy as a Protective Factor Against Diabetic Damage. Lihui Xie, et al. Adv Sci (Weinh). 2026 Jan;13(5). PMC12849878, F8

Caption: Schematic overview of the mechanistic pathways investigated in this study. The relationship between myopia and DR has long been of clinical interest. In diabetic mice, Nna1 expression is downregulated, whereas in diabetic mice with FDM, Nna1 expression is upregulated–particularly in Müller cells–accompanied by decreased VEGF expression, reduced vascular leakage, a lower endothelial‐to‐pericyte ratio, and fewer microaneurysms. Overexpression of Nna1 was found to inhibit diabetic retinal neurovascular unit damage by regulating autophagy and apoptosis in Müller cells through the inhibition of tubulin hyper‐glutamylation. (By Figdraw)
